A pathway in Homo sapiens.

How the pathway is wired:
- 2Fe-2S [mitochondria] is linked to 2Fe-2S [mitochondria]
- 2Fe-2S [mitochondria] -> 4Fe-4S cluster [mitochondria] (promoted by (IBA57, ISC1, ISC2, HSPAS9, HSCB); dashed line)
- 2Fe-2S [mitochondria] -> 4Fe-4S cluster [mitochondria] (promoted by BOLA3 [mitochondria], NFU1 [mitochondria], (IBA57, ISC1, ISC2, HSPAS9, HSCB); dashed line)
- NAD+ => (NADH, H⁺) (catalysed by L-protein: DLD)
- glycine + H4-folate => CH2=folate + CO₂ + NH₃ (catalysed by P-protein: GLDC, T-protein: AMT; stimulated by Pyridoxal-phosphate; linked disease: NKH)
- CH2=folate => serine
- serine => CH2=folate + Glycine (catalysed by SHMT (SHMT1))
- Lipoate [mitochondria] => GMP-lipoate [mitochondria] (catalysed by ACSM [mitochondria])
- GMP-lipoate [mitochondria] + Apo-H [mitochondria] => Lipoyl-H [mitochondria] (catalysed by LIPT1 [mitochondria])
- Lipoyl-H [mitochondria] is linked to H-protein: GCSH
- H-protein: GCSH -> NKH (dashed line; PMID 1671321, 6790577)
- [mt FAS II] [mitochondria] -> Octanoyl-ACP [mitochondria] (dashed line)
- Octanoyl-ACP [mitochondria] + opo-H [mitochondria] => Octanoyl-H [mitochondria] (catalysed by LIPT2 [mitochondria])
- Octanoyl-H [mitochondria] => Lipoyl-H [mitochondria] (catalysed by LIAS [mitochondria]; radical mediated insertion of 2 sulfur atoms)
- pyridoxine 5'-phosphate => Pyridoxal-phosphate (catalysed by PNPO; linked disease: PNPOD; Rhea 15150; PMID 12824491)
- pyridoxamine 5'-phosphate => Pyridoxal-phosphate (catalysed by PNPO; linked disease: PNPOD; Rhea 15818; PMID 12824491)

Members (15): LIPT1, SHMT1, NFU1, LIAS, GLRX5, GLDC, IBA57, BOLA3, PNPO, GCSH, AMT, DLD, LIPT2, ISCU, HSCB

Compounds: Lipoyl-H, H4-folate, Pyridoxal-phosphate, NAD+, opo-H, 2Fe-2S, 4Fe-4S cluster, serine, glycine, GMP-lipoate, pyridoxamine 5'-phosphate, CO₂, NH₃, Octanoyl-H, Lipoate, Apo-H, CH2=folate, Glycine, NADH, H⁺, pyridoxine 5'-phosphate, Octanoyl-ACP

Pathway name: Glycine metabolism, including IMDs
Organism: Homo sapiens. WikiPathways WP5028.
Classified as: glycine biosynthetic pathway; glycine encephalopathy; pyridoxamine 5'-phosphate oxidase deficiency

The main disorder related to glycine (NonKetotic Hyperglycinemia, NKH) is a malfunctioning of the glycine cleavage enzyme, which consists out of four subunits (P-, H-, T- and L-protein). These subunits work together (however not as a complex) to convert glycine and H4-folate into methylene-tetrahydrofolate (CH2=folate), as depicted on the lefthand side of this pathway. This disorder is also known as glycine encephalopathy, with cerebral dysfunctioning as the common denominator. Besides "classical" NKH, there are several patients without mutations in the cleavage enzyme, however presenting variants within a protein related to the formation of lipoyl-H, as depicted on the righthand side of this pathway. The individual relationship between these proteins and the formation of iron-sulfur clusters (Fe-S) are not completely known, however there are indications that mutations within the NFU1, BOLA3 and GLXR5 gene can lead to a similar phenotype as NKH; most patients present with either less or more severe neurological symptoms compared to "classical" NKH. For clarity, the influence of pyridoxal-P has been added to this pathway, where a variant within the PNPO gene can lead to secondary effects on the activity of the P-protein from the cleavage system.


This pathway was inspired by Chapter 5 (edition 4) of the book of Blau (ISBN 3642403360 (978-3642403361)), Fig. 5.1.

Linked pathways: mt FAS II
Diagram labels: ~ 72% of patients had a mutation in GLDC, 24% in AMT, and 4 % is called :variant NKH. (1 patient presented a mutation in GCSH).; mitochondria; Classic NKH; Variant NKH; Legend; PNPOD affects the availability of pyridoxal-P, therefore having a secondary effect on the activity of the P-protein from the glycine cleavage system.; Disease; Conversion; Metabolite; Stimulation; Protein; Catalysis; Pathway; Connection to disease
Notes on components:
- ACSM: 6 subtypes exist, see UniProt: https://www.uniprot.org/uniprotkb?query=ACSM&facets=model_organism%3A9606%2Creviewed%3Atrue
- H4-folate: AKA Tetrahydrofolic acid (THFA), or tetrahydrofolate
- SHMT (SHMT1): Annotated with Cytosolic ID, another form is known to be active in mitochondria.
- 4Fe-4S cluster: Cofactor for mitochondrial lipoyl synthase through LIAS [https://www.uniprot.org/uniprot/O43766]
- H-protein: GCSH: "The H-protein is responsible for interacting with the three other proteins and acts as a shuttle for some of the intermediate products in glycine decarboxylation." [https://en.wikipedia.org/wiki/Glycine_cleavage_system]
- H-protein: GCSH: After removing CO₂ from glycine, the remaining amino-methyl group ir transferred to lipoate on the H-protein
- L-protein: DLD: reduced lipoate is re-oxidized by the L-protein
- CH2=folate: aka methylene-tetrahydrofolate, 5,10-Methylenetetrahydrofolate (annotated with naturally occuring diastereoisomer ID, named [6R]-5,10-methylene-THF.).
- Octanoyl-ACP: Octanoyl-Acyl Carrier Protein
- ISC1: Not know for Humans in UniProt, check spelling?
- ISC2: Not know for Humans in UniProt, check spelling?
- HSPAS9: Or HSPA9, UniProt: P38646 ? Check spelling!
Literature for components:
- NFU1: PMID 27532772, 21944046, 22077971
- LIAS: PMID 22152680
- BOLA3: PMID 27532772, 21944046
- [mt FAS II]: PMID 26963735
References:
- Koyata H et al. (1991) The glycine cleavage system: structure of a cDNA encoding human H-protein, and partial characterization of its gene in patients with hyperglycinemias. Am J Hum Genet. PMID 1671321
- Musayev FN et al. (2003) Structure and properties of recombinant human pyridoxine 5'-phosphate oxidase. Protein Sci. PMID 12824491
- Clay HB et al. (2016) Altering the Mitochondrial Fatty Acid Synthesis (mtFASII) Pathway Modulates Cellular Metabolic States and Bioactive Lipid Profiles as Revealed by Metabolomic Profiling. PLoS One. PMID 26963735
- Cameron JM et al. (2011) Mutations in iron-sulfur cluster scaffold genes NFU1 and BOLA3 cause a fatal deficiency of multiple respiratory chain and 2-oxoacid dehydrogenase enzymes. Am J Hum Genet. PMID 21944046
- Kure S et al. (2006) Comprehensive mutation analysis of GLDC, AMT, and GCSH in nonketotic hyperglycinemia. Hum Mutat. PMID 16450403
- Mayr JA et al. (2011) Lipoic acid synthetase deficiency causes neonatal-onset epilepsy, defective mitochondrial energy metabolism, and glycine elevation. Am J Hum Genet. PMID 22152680
- Douce R et al. (2001) The glycine decarboxylase system: a fascinating complex. Trends Plant Sci. PMID 11286922
- Hiraga K et al. (1981) Defective glycine cleavage system in nonketotic hyperglycinemia. Occurrence of a less active glycine decarboxylase and an abnormal aminomethyl carrier protein. J Clin Invest. PMID 6790577
- Baker PR 2nd et al. (2014) Variant non ketotic hyperglycinemia is caused by mutations in LIAS, BOLA3 and the novel gene GLRX5. Brain. PMID 24334290
- Navarro-Sastre A et al. (2011) A fatal mitochondrial disease is associated with defective NFU1 function in the maturation of a subset of mitochondrial Fe-S proteins. Am J Hum Genet. PMID 22077971
- Nenad Blau et al. (2014) Physician's Guide to the Diagnosis, Treatment, and Follow-Up of Inherited Metabolic Diseases Springer (ISBN-13: 978-3642403361). ISBN 9783642403361
- Uzarska MA et al. (2016) Mitochondrial Bol1 and Bol3 function as assembly factors for specific iron-sulfur proteins. Elife. PMID 27532772